Relations of Homo sapiens PPP1R3D in Comparative Toxicogenomics Database, through Pathway Commons
This database curates links between chemicals and genes. Its gene-to-gene pairs are inferred by rule, often only because both genes are linked to the same chemical, so the cited papers may not show a direct effect.

PPP1R3D has its expression controlled by NOG [PMID 27188386].
PPP1R3D is affected by Arsenic Trioxide [PMID 22521957]; FR900359 [PMID 37730182]; Lactic Acid [PMID 30851411]; N(alpha)-methyl-L-tryptophan [PMID 31054353]; all-trans-retinoic acid [PMID 21934132]; crocidolite asbestos [PMID 25351596]; cyclosporin A [PMID 25562108]; dorsomorphin [PMID 27188386]; doxorubicin [PMID 29803840]; entinostat [PMID 26272509, 27188386]; formaldehyde [PMID 20655997]; methylarsonous acid [PMID 24625837]; panobinostat [PMID 26272509, 27188386]; phenylmercury acetate [PMID 26272509, 27188386]; quercetin [PMID 21632981, 35688186]; trichostatin A [PMID 24935251, 26272509, 27188386]; valproic acid [PMID 24383497, 25979313, 26272509, 27188386].